Curated lipid reactions of one Homo sapiens enzyme (SwissLipids):

- (9Z)-octadecenoyl-CoA + 1-hexadecanoyl-sn-glycero-3-phosphocholine => CoA + 1-hexadecanoyl-2-(9Z-octadecenoyl)-sn-glycero-3-phosphocholine [RHEA:35992]

Name of this entry: LPCAT1 (Lysophosphatidylcholine acyltransferase 1, Q8NF37), Homo sapiens.